Comt mouse PMID:24509724
Organism: Mus musculus
Type: Gene Ontology causal activity model

Activities:
1. activity of Comt [PMID 24509724]
   occurs in: corpus striatum [PMID 24509724]
   is causally upstream of or within dopamine secretion [PMID 24509724]
2. activity of Comt [PMID 24509724]
   is causally upstream of or within learning or memory [PMID 24509724]
3. activity of Comt [PMID 24509724]
   is causally upstream of or within cognition [PMID 24509724]
4. catechol O-methyltransferase activity, enabled by Comt [PMID 24509724]
   occurs in: forebrain [PMID 24509724]

Gene products: Comt